Pathway figure: LIF signaling mechanism upon binding to LIF receptor that is constituted by LIFRB and gp130 heterodimer
Paper: Delivery of Neuroregenerative Proteins to the Brain for Treatments of Neurodegenerative Brain Diseases. Eric T. Ebert, et al. Life (Basel). 2024 Nov;14(11). PMC11595909, F3
Possible Homo sapiens genes, matched automatically to the figure's text: LIF, LIFR, MTOR

Caption: LIF signaling mechanism upon binding to LIF receptor that is constituted by LIFRβ and gp130 heterodimer. This binding process activates the RAS signaling pathway that stimulates Raf, followed by MEK and ERK signals. Another signaling process is via the PIK3 signaling process stimulated by the PIP2 and PIP3 conversion that activates AKT and mTOR signals. Both pathways produce various cellular responses, including (a) oligodendrocyte maturation and proliferation; (b) remyelination; and (c) oligodendrocyte precursor cell differentiation. Abbreviations: LIF, leukemia-inhibitory factor; LIFRβ, leukemia-inhibitory factor receptor β; gp130, glycoprotein 130; RAS, rat sarcoma; Raf, rapidly accelerated fibrosarcoma; MEK, mitogen-activated protein kinase kinase; ERK, extracellular signal regulated kinase; PI3K, phosphatidylinositol 3-kinase; PIP2/PIP3, phosphatidyl-(4,5)-bisphosphate/phosphatidylinositol-(3,4,5)-triphosphate; AKT, protein kinase B; mTOR, mammalian target of rapamycin
